sucrose-phosphate synthase
EC 2.4.1.14
Class: Transferases > Glycosyltransferases > Hexosyltransferases
Systematic name: UDP-alpha-D-glucose:D-fructose-6-phosphate 2-alpha-D-glucosyltransferase (configuration-retaining)
Also called: UDP-glucose---fructose-phosphate glucosyltransferase; sucrosephosphate---UDP glucosyltransferase; UDP-glucose-fructose-phosphate glucosyltransferase; SPS; uridine diphosphoglucose-fructose phosphate glucosyltransferase; sucrose 6-phosphate synthase; sucrose phosphate synthetase; sucrose phosphate-uridine diphosphate glucosyltransferase; sucrose phosphate synthase; UDP-glucose:D-fructose-6-phosphate 2-alpha-D-glucosyltransferase

[Reaction]
UDP-alpha-D-glucose + D-fructose 6-phosphate = UDP + sucrose 6F-phosphate

[Reactions in KEGG]
UDP-D-glucose + D-Fructose 6-phosphate <=> UDP + Sucrose 6'-phosphate (R06073)
UDP-glucose + D-Fructose 6-phosphate <=> UDP + Sucrose 6'-phosphate (R00766)

[Substrates]
UDP-alpha-D-glucose; D-fructose 6-phosphate

[Products]
UDP; sucrose 6F-phosphate

[Pathways]
Starch and sucrose metabolism (map00500)
Metabolic pathways (map01100)
Biosynthesis of secondary metabolites (map01110)

[Comment]
Requires Mg2+ or Mn2+ for maximal activity [2]. The enzyme from Synechocystis sp. strain PCC 6803 is not specific for UDP-glucose as it can use ADP-glucose and, to a lesser extent, GDP-glucose as substrates [2]. The enzyme from rice leaves is activated by glucose 6-phosphate but that from cyanobacterial species is not [2]. While the reaction catalysed by this enzyme is reversible, the enzyme usually works in concert with EC 3.1.3.24, sucrose-phosphate phosphatase, to form sucrose, making the above reaction essentially irreversible [3]. The F in sucrose 6F-phosphate is used to indicate that the fructose residue of sucrose carries the substituent.

[Orthologs]
sucrose-phosphate synthase (sps, SPS, K00696): Arabidopsis SPS3F, ATSPS4F, SPS2F, SPS1F

[History]
EC 2.4.1.14 created 1961, modified 2008

[References]
MENDICINO J. Sucrose phosphate synthesis in wheat germ and green leaves. J Biol Chem 235:3347-52 (1960) PMID:13769376
Curatti L et al. Sucrose-phosphate synthase from Synechocystis sp. strain PCC 6803: identification of the spsA gene and characterization of the enzyme expressed in Escherichia coli. J Bacteriol 180:6776-9 (1998) PMID:9852031
Huber SC and Huber JL. ROLE AND REGULATION OF SUCROSE-PHOSPHATE SYNTHASE IN HIGHER PLANTS. Annu Rev Plant Physiol Plant Mol Biol 47:431-444 (1996) PMID:15012296
Cumino A et al. Sucrose metabolism: Anabaena sucrose-phosphate synthase and sucrose-phosphate phosphatase define minimal functional domains shuffled during evolution. FEBS Lett 517:19-23 (2002) PMID:12062401
Chua TK et al. The structure of sucrose phosphate synthase from Halothermothrix orenii reveals its mechanism of action and binding mode. Plant Cell 20:1059-72 (2008) PMID:18424616
